Equation: D-glucarate + (E)-sinapoyl-CoA = 2-O-[(E)-sinapoyl]-D-glucarate + CoA
Left side:
- D-glucarate [D-glucarate(2−)]: CHEBI:30612; formula C6H8O8, charge -2; SMILES O=C([O-])[C@@H](O)[C@@H](O)[C@H](O)[C@@H](O)C(=O)[O-]
- (E)-sinapoyl-CoA [sinapoyl-CoA(4−)]: CHEBI:57393; formula C32H42N7O20P3S, charge -4; SMILES COc1cc(/C=C/C(=O)SCCNC(=O)CCNC(=O)[C@H](O)C(C)(C)COP(=O)([O-])OP(=O)([O-])OC[C@H]2O[C@@H](n3cnc4c(N)ncnc43)[C@H](O)[C@@H]2OP(=O)([O-])[O-])cc(OC)c1O
Right side:
- 2-O-[(E)-sinapoyl]-D-glucarate [2-O-sinapoyl-D-glucarate(2−)]: CHEBI:58793; formula C17H18O12, charge -2; SMILES COc1cc(/C=C/C(=O)O[C@@H](C(=O)[O-])[C@@H](O)[C@H](O)[C@H](O)C(=O)[O-])cc(OC)c1O
- CoA [coenzyme A(4−)]: CHEBI:57287; formula C21H32N7O16P3S, charge -4; SMILES CC(C)(COP(=O)([O-])OP(=O)([O-])OC[C@H]1O[C@@H](n2cnc3c(N)ncnc32)[C@H](O)[C@@H]1OP(=O)([O-])[O-])[C@@H](O)C(=O)NCCC(=O)NCCS
Reaction SMILES (left to right): O=C([O-])[C@@H](O)[C@@H](O)[C@H](O)[C@@H](O)C(=O)[O-].COC1=CC(/C=C/C(=O)SCCNC(=O)CCNC(=O)[C@H](O)C(C)(C)COP(=O)([O-])OP(=O)([O-])OC[C@H]2O[C@@H](N3C=NC4=C3N=CN=C4N)[C@H](O)[C@@H]2OP(=O)([O-])[O-])=CC(OC)=C1O>>COC1=CC(/C=C/C(=O)O[C@@H](C(=O)[O-])[C@@H](O)[C@H](O)[C@H](O)C(=O)[O-])=CC(OC)=C1O.CC(C)(COP(=O)([O-])OP(=O)([O-])OC[C@H]1O[C@@H](N2C=NC3=C2N=CN=C3N)[C@H](O)[C@@H]1OP(=O)([O-])[O-])[C@@H](O)C(=O)NCCC(=O)NCCS
Status: approved, chemically balanced.

Enzyme classification: EC 2.3.1.131, glucarate O-hydroxycinnamoyltransferase
Gene Ontology function: GO:0047170 glucarate O-hydroxycinnamoyltransferase activity
Cross-references: MetaCyc 2.3.1.131-RXN; KEGG R02899
Comment: Published in: Strack, D., Keller, H. and Weissenbock, G. Enzymatic-synthesis of hydroxycinnamic acid-esters of sugar acids and hydroaromatic acids by protein preparations from rye (Secale cereale) primary leaves. J. Plant Physiol. 131 (1987) 61–73.
Rhea entry RHEA:23308.
